Organism: Homo sapiens
Source: Surfaceome, subclasses

Members (15):
1. ADCYAP1R1, CALCR, CALCRL, CRHR1, CRHR2, GHRHR, GIPR, GLP1R, GLP2R, GPR157, PTH1R, PTH2R, SCTR, VIPR1, VIPR2

Category: GPCR;Secretin